Lysine regulon
Escherichia coli str. K-12 substr. MG1655, RegPrecise 3

Biological process: Lysine biosynthesis
Effector: Lysine
Regulator family: RF00168
Regulog: Lysine - Enterobacteriales
Regulator type: RNA regulatory element
Size: 1 genes in 1 operons
Method: comparative genomics reconstruction; positions are relative to the first gene's start codon

Regulated operons:
Operon lysC
  Element: GCAGGCCAGAAGAGG... at -289 (score 82.5)
  lysC (b4024): Aspartokinase (EC 2.7.2.4)
